Target: DIP2B
Organism: Homo sapiens
Identifier: Q9P265
Protein name: Disco-interacting protein 2 homolog B

Regulation collected from pathway and interaction resources:
AR (Androgen receptor) regulates transcription of DIP2B [HTRIdb; PMID 20610535]
CTCF (Transcriptional repressor CTCF) induces transcription of DIP2B [DoRothEA-A, ENCODE-proximal, JASPAR, ORegAnno, PAZAR, DoRothEA confidence A; PMID 22951020]
E2F4 (Transcription factor E2F4) regulates transcription of DIP2B [HTRIdb; PMID 17531812]
FOXP3 (Forkhead box protein P3) regulates transcription of DIP2B [HTRIdb; PMID 20554955]

Intercellular roles and location: intracellular